FABP4, fatty acid binding protein 4, adipocyte (Homo sapiens)
============================================================

Lipid-related gene in the LIPID MAPS Proteome Database (LMP001248). Gene ID 2167. UniProt P15090.

Synonyms: A-FABP; AFABP; ALBP; HEL-S-104; aP2
Map Location: 8q21
Summary: FABP4 encodes the fatty acid binding protein found in adipocytes. Fatty acid binding proteins are a family of small, highly conserved, cytoplasmic proteins that bind long-chain fatty acids and other hydrophobic ligands. It is thought that FABPs roles include fatty acid uptake, transport, and metabolism. [provided by RefSeq, Jul 2008]
Similarity: Belongs to the calycin superfamily. Fatty-acid binding protein (FABP) family.
KEGG pathways: PPAR signaling pathway
Reactome pathways: Hormone-sensitive lipase (HSL)-mediated triacylglycerol hydrolysis; Transcriptional regulation of white adipocyte differentiation
GO function: lipid binding (IEA); transporter activity (IEA)
GO process: brown fat cell differentiation (IEA); cellular response to lithium ion (IEA); cholesterol homeostasis (IEA); cytokine production (IEA); negative regulation of protein kinase activity (IEA); negative regulation of transcription, DNA-templated (IEA); positive regulation of inflammatory response (IEA); white fat cell differentiation (IEA)
GO component: cytoplasm (IDA)
Domains: Calycin; Calycin-like; Cytosolic fatty-acid binding; Lipocalin/cytosolic fatty-acid binding domain